Organism: Homo sapiens
Source: CORUM
Cell line: HeLa cells
Purification: coimmunoprecipitation; western blot; flag tag
Reference: PMID 16809764

Subunits (2):
- HDAC8 (histone deacetylase 8): Histone deacetylase 8
- SMG5 (SMG5 nonsense mediated mRNA decay factor): Nonsense-mediated mRNA decay factor SMG5

Complex: HDAC8-SMG5 complex
The human ortholog of the yeast ever-shorter telomeres 1B, hEST1B, binds HDAC8. This interaction is regulated by protein kinase A-mediated HDAC8 phosphorylation and protects human EST1B from ubiquitin-mediated degradation. HDAC8 regulation of hEST1B protein stability modulates total telomerase enzymatic activity (PMID: 16809764).
Synonyms: EST1B-HDAC8 complex
Functions: regulation of telomere maintenance via telomerase; histone deacetylase binding; negative regulation of ubiquitin-dependent endocytosis
